Exploring the potential of the model cyanobacterium Synechocystis PCC 6803 for the photosynthetic production of various high-value terpenes
Exploring the potential of the model cyanobacterium Synechocystis PCC 6803 for the photosynthetic production of various high-value terpenes. Victoire Blanc-Garin, et al. Biotechnol Biofuels Bioprod. 2022;15:110. PMC9564069, F1

Schematic representation of the metabolic pathway of terpene biosynthesis from CO2. DMAPP: dimethylallyl pyrophosphate; DXP: 1-deoxy-d-xylulose-5-phosphate. G3P: glyceraldehyde 3 phosphate; IPP: isopentenyl pyrophosphate; GPP: geranyl pyrophosphate; FPP: farnesyl pyrophosphate; GGPP: geranylgeranyl pyrophosphate; MEP: methylerythritol 4-phosphate; IDI: isopentenyl-diphosphate; IspA/CrtE: isoprenyl diphosphate synthase
